HMGCL (Homo sapiens): relations recorded in Recon X
These relations were computed from reaction records, so a cited paper may support only one of the underlying steps.

HMGCL catalyses a step that follows the step catalysed by AUH [PMID 3082934, 8027038, 11129331, 11738050, 12434311]; HMGCS2 [PMID 7893153, 8027038, 8440722, 11129331, 11479731].
HMGCL catalyses a step that precedes the step catalysed by ACAA1 [PMID 7649996, 7775433, 7923814, 8027038, 9568246, 9862787 and 7 more]; ACAA2 [PMID 4721607, 7649996, 7775433, 7923814, 8241273, 8440722 and 10 more]; ACACB [PMID 8027038, 10677481, 11129331, 20952656]; ACAT1 [PMID 676035, 8027038, 8440722, 11129331, 17371050, 20167786 and 1 more]; ACAT2 [PMID 8027038, 11108725, 11111079, 15733928]; ADH1A [PMID 11129331]; ADH1B [PMID 11129331]; ADH1C [PMID 11129331]; ADH4 [PMID 11129331]; ADH5 [PMID 11129331]; ADH6 [PMID 11129331]; ADH7 [PMID 11129331]; CRAT [PMID 3759988, 7829107, 8027038, 11111079, 11129331, 12526798]; CS [PMID 6824331, 8440722, 9792662, 9809442, 9933076, 11129331 and 4 more]; ENPP1 [PMID 1121274, 1679347, 3194209, 6378901, 8241273, 11129331]; GCAT [PMID 8027038, 10712613, 11129331]; GMPS [PMID 4073493, 11129331]; HADHB [PMID 7649996, 7775433, 7923814, 9469587, 9568246, 9819701 and 7 more]; HMGCS2 [PMID 7893153, 8027038, 8440722, 11129331, 11479731]; NAGS [PMID 7126172, 8027038, 8440722, 8898873, 11129331, 12459178 and 2 more]; OXCT1 [PMID 6016620, 8027038, 8440722, 8751852, 10964512, 11129331 and 1 more]; OXCT2 [PMID 8440722, 8751852, 10964512, 11129331, 11756565]; PANK1 [PMID 1121274, 1679347, 3194209, 6378901, 8241273, 11129331]; PANK2 [PMID 1121274, 1679347, 3194209, 6378901, 8241273, 11129331]; PANK3 [PMID 1121274, 1679347, 3194209, 6378901, 8241273, 11129331].
HMGCL catalyses a step that precedes the step catalysed by PANK4 [PMID 1121274, 1679347, 3194209, 6378901, 8241273, 11129331]; SDS [PMID 34392, 6151837, 7696329, 11129331, 11322891, 12545200 and 1 more].
HMGCL controls consumption of (3S)-3-hydroxy-3-methylglutaryl-CoA [PMID 8440722, 11111079, 11129331].
HMGCL controls production of acetoacetate [PMID 8027038, 11111079, 11129331]; acetyl-CoA(4-) [PMID 8027038, 8440722, 11111079, 11129331].